SynGO synapse annotation of Rapgef4
Organism: Rattus norvegicus
Type: Gene Ontology causal activity model
Rationale: Fig.3: "Epac2 interacts with GluR2/3-containing AMPAR and removes them from spines" - "Following 8-CPT treatment, GluR2/3 content became significantly reduced in spines (Fig. 3b), and increased in shaft clusters. These effects were specifically dependent on Epac2; RNAi-mediated knockdown prevented 8-CPT-induced GluR2/3 removal from spines (Fig. 3c) (*P<0.01). RNAi expression did not alter GluR2/3 spine content, suggesting that Epac2 activation is only involved in GluR2/3 removal from synapses" Fig.4: "Epac2 activation depresses AMPAR-mediated synaptic transmission" - "To determine the functional outcome of this reduction in GluR2/3 content in spines, we examined the effects of 8-CPT on AMPAR-dependent miniature excitatory postsynaptic currents (mEPSCs) (Fig. 4). Incubation of neurons with 8-CPT (50 uM, 1 hr) resulted in a robust reduction of mean amplitudes (34%) and frequencies (59%) of AMPAR-mediated mEPSCs (Fig. 4a) (*P<0.05), resulting in a shift in the distribution of mEPSC amplitudes toward smaller values. RNAi-knockdown of Epac2 in postsynaptic neurons prevented 8-CPT-mediated reduction in basal mean mEPSC amplitude (Fig. 4a)". Experimental description: - "Dissociated cultures of primary cortical neurons were prepared from E18 Sprague-Dawley rat embryos and cultured as described1." - "Coimmunoprecipitation from cortical pyramidal neurons were carried out essentially as described above..."
Gene products: Rapgef4

Annotated activities:
1. activity of Rapgef4 [RNAi, cell-based assay, confocal microscopy, direct assay, patch-clamp recording: PMID 19734897]
   part of: regulation of neurotransmitter receptor localization to postsynaptic specialization membrane (occurs in glutamatergic synapse (part of cerebral cortex)) [PMID 19734897]